Caption: Schematic model for l‐Trp‐dependent IAA biosynthesis and IAA‐mediated interactions between the phytopathogen Xcc and host plants. Xcc utilizes an l‐Trp‐dependent IAA biosynthesis pathway. In this pathway, TOL is one of the intermediates. Xcc can sense and uptake host plant‐derived IAA into the cells. Inside Xcc, IAA negatively regulates transcription of the ilvCGM‐leuA cluster, resulting in decreased BCAA production. BCAAs positively regulate ROS production, and ROS accumulation leads to decreased CFUs in Xcc. IAA may have an alternative signaling pathway to regulate EPS production and protease activity. These signaling pathways together contribute to the virulence of Xcc in host plants
Paper: Xanthomonas campestris utilizes IAA to regulate its viability and virulence by altering the production of BCAAs and ROS. Sinan Li, et al. mLife. 2025 Oct;4(5). PMC12575087, F11
Pathway figure: Schematic model for l‐Trp‐dependent IAA biosynthesis and IAA‐mediated interactions between the phytopathogen Xcc and host plants
